Regulog: CadR-PbrR - Moraxellaceae
Species: Moraxellaceae
Database: RegPrecise 3
Biological process: Lead resistance; Cadmium resistance
Effector: Lead ion, (Pb2+); Cadmium, ion (Cd2+)
Regulator family: MerR
Regulator type: Transcription factor
Regulation mode: activator
Genomes: Acinetobacter sp. ADP1 (1 genes); Acinetobacter baumannii AB0057 (3 genes)
Most common sites: ACCTTGGAGTGACTCCAGCCT, ACATTATAGCTACTATATAGT, ACTCTGGAGCTACTCAAGGGT

Regulated gene orthologs, most conserved first:
- czcD (Co/Zn/Cd efflux protein): 2 of 2 genomes (ACIAD3600, AB57_1125)
- czcD2 (Co/Zn/Cd efflux protein): 1 of 2 genomes (AB57_0301)
- lspA (Lipoprotein signal peptidase (EC 3.4.23.36)): 1 of 2 genomes (AB57_0302)
